Pyridostigmine Bromide
Mus musculus, Comparative Toxicogenomics Database, MeSH D011729

Pyridostigmine Bromide results in decreased expression of mRNA:
- Lif (PMID 28500787)

Pyridostigmine Bromide results in increased expression of mRNA:
- Tnf (PMID 28500787)

Interactions in context:
- [Pyridostigmine Bromide co-treated with Permethrin] results in increased expression of AGER protein (PMID 32832901)
- [Pyridostigmine Bromide co-treated with Permethrin] results in increased expression of AIF1 protein (PMID 27984134)
- NLRP3 protein affects the reaction [[Pyridostigmine Bromide co-treated with Permethrin] results in decreased expression of BDNF protein] (PMID 32832901)
- [Pyridostigmine Bromide co-treated with Permethrin] results in decreased expression of BDNF protein (PMID 32832901)
- Butyric Acid inhibits the reaction [[Permethrin co-treated with Pyridostigmine Bromide co-treated with Corticosterone] results in increased expression of CCL2 mRNA] (PMID 29751049)
- [Permethrin co-treated with Pyridostigmine Bromide co-treated with Corticosterone] results in increased expression of CCL2 mRNA (PMID 29751049)
- Butyric Acid inhibits the reaction [[Permethrin co-treated with Pyridostigmine Bromide co-treated with Corticosterone] results in increased expression of CD68 mRNA] (PMID 29751049)
- [Permethrin co-treated with Pyridostigmine Bromide co-treated with Corticosterone] results in increased expression of CD68 mRNA (PMID 29751049)
- [Permethrin co-treated with Pyridostigmine Bromide co-treated with Corticosterone] results in increased expression of CLDN2 protein (PMID 29751049)
- [Pyridostigmine Bromide co-treated with Permethrin] results in decreased expression of CLDN5 mRNA (PMID 32832901)
- [Pyridostigmine Bromide co-treated with Permethrin] results in decreased expression of CLDN5 protein (PMID 32832901)
- [CORT protein co-treated with Pyridostigmine Bromide co-treated with DEET] affects the secretion of IL10 protein (PMID 30339781)
- [CORT protein co-treated with Pyridostigmine Bromide co-treated with DEET co-treated with Isoflurophate] affects the secretion of IL10 protein (PMID 30339781)
- [Pyridostigmine Bromide co-treated with DEET] affects the reaction [[CORT protein co-treated with Isoflurophate] affects the secretion of IL5 protein] (PMID 30339781)
- [Pyridostigmine Bromide co-treated with DEET] inhibits the reaction [[CORT protein co-treated with Isoflurophate] results in increased expression of LIF mRNA] (PMID 30339781)
- [Pyridostigmine Bromide co-treated with DEET] promotes the reaction [CORT protein inhibits the reaction [Isoflurophate results in increased expression of IL1B mRNA]] (PMID 30339781)
- [Pyridostigmine Bromide co-treated with DEET] promotes the reaction [CORT protein inhibits the reaction [Isoflurophate results in increased expression of IL6 mRNA]] (PMID 30339781)
- [Pyridostigmine Bromide co-treated with DEET] promotes the reaction [CORT protein inhibits the reaction [Isoflurophate results in increased expression of OSM mRNA]] (PMID 30339781)
- [Pyridostigmine Bromide co-treated with DEET] inhibits the reaction [Isoflurophate results in increased secretion of CXCL1 protein] (PMID 30339781)
- [Pyridostigmine Bromide co-treated with Permethrin] results in increased expression of GFAP protein (PMID 27984134)
- Butyric Acid inhibits the reaction [[Permethrin co-treated with Pyridostigmine Bromide co-treated with Corticosterone] results in decreased expression of HCAR2 protein] (PMID 29751049)
- [Permethrin co-treated with Pyridostigmine Bromide co-treated with Corticosterone] results in decreased expression of HCAR2 protein (PMID 29751049)
- Butyric Acid inhibits the reaction [[Permethrin co-treated with Pyridostigmine Bromide co-treated with Corticosterone] results in increased secretion of HMGB1 protein] (PMID 29751049)
- [Permethrin co-treated with Pyridostigmine Bromide co-treated with Corticosterone] results in increased secretion of HMGB1 protein (PMID 29751049)
- [Pyridostigmine Bromide co-treated with Permethrin] results in increased expression of HMGB1 protein (PMID 32832901)
- [Pyridostigmine Bromide co-treated with DEET] affects the secretion of IL10 protein (PMID 30339781)
- [Pyridostigmine Bromide co-treated with DEET co-treated with Isoflurophate] affects the secretion of IL10 protein (PMID 30339781)
- [Pyridostigmine Bromide co-treated with DEET] inhibits the reaction [Isoflurophate results in increased expression of IL10 mRNA] (PMID 30339781)
- NLRP3 protein affects the reaction [[Pyridostigmine Bromide co-treated with Permethrin] results in increased expression of IL18 protein] (PMID 32832901)
- [Pyridostigmine Bromide co-treated with Permethrin] results in increased expression of IL18 protein (PMID 32832901)
- [Pyridostigmine Bromide co-treated with DEET] results in increased secretion of IL1A protein (PMID 30339781)
- Butyric Acid inhibits the reaction [[Permethrin co-treated with Pyridostigmine Bromide co-treated with Corticosterone] results in increased expression of and results in increased secretion of IL1B protein] (PMID 29751049)
- Butyric Acid inhibits the reaction [[Permethrin co-treated with Pyridostigmine Bromide co-treated with Corticosterone] results in increased expression of IL1B mRNA] (PMID 29751049)
- NLRP3 protein affects the reaction [[Pyridostigmine Bromide co-treated with Permethrin] results in increased expression of IL1B protein] (PMID 32832901)
- [Permethrin co-treated with Pyridostigmine Bromide co-treated with Corticosterone] results in increased expression of and results in increased secretion of IL1B protein (PMID 29751049)
- [Permethrin co-treated with Pyridostigmine Bromide co-treated with Corticosterone] results in increased expression of IL1B mRNA (PMID 29751049)
- [Pyridostigmine Bromide co-treated with DEET] inhibits the reaction [Isoflurophate results in increased expression of IL1B mRNA] (PMID 30339781)
- [Pyridostigmine Bromide co-treated with Permethrin] results in increased expression of IL1B protein (PMID 32832901)
- [Pyridostigmine Bromide co-treated with DEET] results in increased secretion of IL2 protein (PMID 30339781)
- NLRP3 protein affects the reaction [[Pyridostigmine Bromide co-treated with Permethrin] results in increased expression of IL6 protein] (PMID 32832901)
- [Pyridostigmine Bromide co-treated with Corticosterone] results in decreased expression of IL6 mRNA (PMID 28500787)
- [Pyridostigmine Bromide co-treated with DEET] inhibits the reaction [Isoflurophate results in increased expression of IL6 mRNA] (PMID 30339781)
- [Pyridostigmine Bromide co-treated with DEET] inhibits the reaction [Isoflurophate results in increased secretion of IL6 protein] (PMID 30339781)
- [Pyridostigmine Bromide co-treated with DEET] results in increased secretion of IL6 protein (PMID 30339781)
- [Pyridostigmine Bromide co-treated with Permethrin] results in increased expression of IL6 protein (PMID 32832901)
- Butyric Acid inhibits the reaction [[Permethrin co-treated with Pyridostigmine Bromide co-treated with Corticosterone] results in increased secretion of LEP protein] (PMID 29751049)
- [Permethrin co-treated with Pyridostigmine Bromide co-treated with Corticosterone] results in increased secretion of LEP protein (PMID 29751049)
- [Pyridostigmine Bromide co-treated with DEET] inhibits the reaction [Isoflurophate results in increased expression of LIF mRNA] (PMID 30339781)
- [Chlorpyrifos co-treated with DEET co-treated with Pyridostigmine Bromide] results in increased phosphorylation of MAPK8 protein (PMID 34528356)
- Butyric Acid inhibits the reaction [[Permethrin co-treated with Pyridostigmine Bromide co-treated with Corticosterone] results in decreased expression of OCLN protein] (PMID 29751049)
- [Permethrin co-treated with Pyridostigmine Bromide co-treated with Corticosterone] results in decreased expression of OCLN protein (PMID 29751049)
- [Pyridostigmine Bromide co-treated with DEET] inhibits the reaction [Isoflurophate results in increased expression of OSM mRNA] (PMID 30339781)
- Butyric Acid inhibits the reaction [[Permethrin co-treated with Pyridostigmine Bromide co-treated with Corticosterone] results in increased expression of PFKP mRNA] (PMID 29751049)
- [Permethrin co-treated with Pyridostigmine Bromide co-treated with Corticosterone] results in increased expression of PFKP mRNA (PMID 29751049)
- TLR4 gene mutant form inhibits the reaction [[Permethrin co-treated with Pyridostigmine Bromide co-treated with Corticosterone] results in increased expression of PFKP mRNA] (PMID 29751049)
- Butyric Acid inhibits the reaction [[Permethrin co-treated with Pyridostigmine Bromide co-treated with Corticosterone] results in increased expression of PPARA mRNA] (PMID 29751049)
- [Permethrin co-treated with Pyridostigmine Bromide co-treated with Corticosterone] results in increased expression of PPARA mRNA (PMID 29751049)
- TLR4 gene mutant form inhibits the reaction [[Permethrin co-treated with Pyridostigmine Bromide co-treated with Corticosterone] results in increased expression of PPARA mRNA] (PMID 29751049)
- Butyric Acid inhibits the reaction [[Permethrin co-treated with Pyridostigmine Bromide co-treated with Corticosterone] results in decreased expression of PPARG mRNA] (PMID 29751049)
- [Permethrin co-treated with Pyridostigmine Bromide co-treated with Corticosterone] results in decreased expression of PPARG mRNA (PMID 29751049)
- Butyric Acid inhibits the reaction [[Permethrin co-treated with Pyridostigmine Bromide co-treated with Corticosterone] results in increased expression of SLC2A1 mRNA] (PMID 29751049)
- [Permethrin co-treated with Pyridostigmine Bromide co-treated with Corticosterone] results in increased expression of SLC2A1 mRNA (PMID 29751049)
- TLR4 gene mutant form inhibits the reaction [[Permethrin co-treated with Pyridostigmine Bromide co-treated with Corticosterone] results in increased expression of SLC2A1 mRNA] (PMID 29751049)
- Butyric Acid inhibits the reaction [[Permethrin co-treated with Pyridostigmine Bromide co-treated with Corticosterone] results in increased expression of SLC2A4 mRNA] (PMID 29751049)
- [Permethrin co-treated with Pyridostigmine Bromide co-treated with Corticosterone] results in increased expression of SLC2A4 mRNA (PMID 29751049)
- TLR4 gene mutant form inhibits the reaction [[Permethrin co-treated with Pyridostigmine Bromide co-treated with Corticosterone] results in increased expression of SLC2A4 mRNA] (PMID 29751049)
- Butyric Acid inhibits the reaction [[Permethrin co-treated with Pyridostigmine Bromide co-treated with Corticosterone] results in increased expression of SREBF1 mRNA] (PMID 29751049)
- [Permethrin co-treated with Pyridostigmine Bromide co-treated with Corticosterone] results in increased expression of SREBF1 mRNA (PMID 29751049)
- TLR4 gene mutant form inhibits the reaction [[Permethrin co-treated with Pyridostigmine Bromide co-treated with Corticosterone] results in increased expression of SREBF1 mRNA] (PMID 29751049)
- [Pyridostigmine Bromide co-treated with Permethrin] results in decreased expression of SYP protein (PMID 25785457)
- Butyric Acid inhibits the reaction [[Permethrin co-treated with Pyridostigmine Bromide co-treated with Corticosterone] results in increased expression of TLR4 protein] (PMID 29751049)
- [Permethrin co-treated with Pyridostigmine Bromide co-treated with Corticosterone] results in increased expression of TLR4 protein (PMID 29751049)
- TLR4 gene mutant form inhibits the reaction [[Permethrin co-treated with Pyridostigmine Bromide co-treated with Corticosterone] results in increased expression of TLR5 protein] (PMID 29751049)
- Butyric Acid inhibits the reaction [[Permethrin co-treated with Pyridostigmine Bromide co-treated with Corticosterone] results in increased expression of TLR5 protein] (PMID 29751049)
- [Permethrin co-treated with Pyridostigmine Bromide co-treated with Corticosterone] results in increased expression of TLR5 protein (PMID 29751049)
- Butyric Acid inhibits the reaction [[Permethrin co-treated with Pyridostigmine Bromide co-treated with Corticosterone] results in increased expression of TNF mRNA] (PMID 29751049)
- [Corticosterone co-treated with Pyridostigmine Bromide] results in increased expression of TNF mRNA (PMID 28500787)
- [Permethrin co-treated with Pyridostigmine Bromide co-treated with Corticosterone] results in increased expression of TNF mRNA (PMID 29751049)

Effects on cell and tissue processes:
- [Pyridostigmine Bromide co-treated with Permethrin] results in increased astrocyte activation, in Hippocampus (PMID 27984134)
- [Pyridostigmine Bromide co-treated with Permethrin] affects cellular lipid metabolic process, in Brain (PMID 27984134)
- [Pyridostigmine Bromide co-treated with Permethrin] affects cellular lipid metabolic process, in Plasma (PMID 27984134)
- [[Pyridostigmine Bromide co-treated with Permethrin] affects cellular lipid metabolic process] which affects the abundance of acylcarnitine, in Plasma (PMID 27984134)
- [[Pyridostigmine Bromide co-treated with Permethrin] affects cellular lipid metabolic process] which results in decreased abundance of 3-Hydroxybutyric Acid, in Brain (PMID 27984134)
- [[Pyridostigmine Bromide co-treated with Permethrin] affects cellular lipid metabolic process] which results in decreased abundance of acylcarnitine, in Brain (PMID 27984134)
- [[Pyridostigmine Bromide co-treated with Permethrin] affects cellular lipid metabolic process] which results in decreased abundance of Cardiolipins, in Brain (PMID 27984134)
- [[Pyridostigmine Bromide co-treated with Permethrin] affects cellular lipid metabolic process] which results in decreased abundance of Fatty Acids, Omega-3, in Brain (PMID 27984134)
- [[Pyridostigmine Bromide co-treated with Permethrin] affects cellular lipid metabolic process] which results in decreased abundance of Fatty Acids, Omega-6, in Brain (PMID 27984134)
- [[Pyridostigmine Bromide co-treated with Permethrin] affects cellular lipid metabolic process] which results in decreased abundance of Lysophosphatidylcholines, in Brain (PMID 27984134)
- [[Pyridostigmine Bromide co-treated with Permethrin] affects cellular lipid metabolic process] which results in decreased abundance of Phosphatidylcholines, in Brain (PMID 27984134)
- [[Pyridostigmine Bromide co-treated with Permethrin] affects cellular lipid metabolic process] which results in decreased abundance of Phosphatidylethanolamines, in Brain (PMID 27984134)
- [[Pyridostigmine Bromide co-treated with Permethrin] affects cellular lipid metabolic process] which results in decreased abundance of Phosphatidylinositols, in Brain (PMID 27984134)
- [Chlorpyrifos co-treated with DEET co-treated with Pyridostigmine Bromide] results in decreased cellular respiration, in Neurons, Cell Line, Tumor, Mitochondria (PMID 34528356)
- [Pyridostigmine Bromide co-treated with Permethrin] affects glycolytic process, in Brain (PMID 27984134)
- [[Pyridostigmine Bromide co-treated with Permethrin] affects glycolytic process] which results in decreased abundance of 3-phosphoglycerate, in Brain (PMID 27984134)
- [[Pyridostigmine Bromide co-treated with Permethrin] affects glycolytic process] which results in decreased abundance of alpha-glycerophosphoric acid, in Brain (PMID 27984134)
- [[Pyridostigmine Bromide co-treated with Permethrin] affects glycolytic process] which results in decreased abundance of Lactic Acid, in Brain (PMID 27984134)
- Butyric Acid inhibits the reaction [[Permethrin co-treated with Pyridostigmine Bromide co-treated with Corticosterone] results in decreased host-mediated regulation of intestinal microbiota composition], in Intestines (PMID 29751049)
- [Permethrin co-treated with Pyridostigmine Bromide co-treated with Corticosterone] results in decreased host-mediated regulation of intestinal microbiota composition, in Intestines (PMID 29751049)
- [Pyridostigmine Bromide co-treated with Permethrin] results in increased microglial cell activation, in Frontal Lobe (PMID 32832901)
- Pyridostigmine Bromide results in increased negative regulation of respiratory gaseous exchange, in Respiratory System (PMID 31175885)
- [Pyridostigmine Bromide co-treated with Permethrin] results in increased NLRP3 inflammasome complex assembly, in Frontal Lobe (PMID 32832901)
- [[Pyridostigmine Bromide co-treated with Permethrin] results in increased NLRP3 inflammasome complex assembly] which results in increased expression of IL18 protein, in Frontal Lobe (PMID 32832901)
- [[Pyridostigmine Bromide co-treated with Permethrin] results in increased NLRP3 inflammasome complex assembly] which results in increased expression of IL1B protein, in Frontal Lobe (PMID 32832901)
- [[Pyridostigmine Bromide co-treated with Permethrin] results in increased NLRP3 inflammasome complex assembly] which results in increased expression of IL6 protein, in Frontal Lobe (PMID 32832901)
- [Pyridostigmine Bromide co-treated with Permethrin] results in increased positive regulation of microglial cell activation, in Hippocampus (PMID 27984134)
- Butyric Acid inhibits the reaction [[Permethrin co-treated with Pyridostigmine Bromide co-treated with Corticosterone] results in increased protein localization to plasma membrane raft], in Intestine, Small (PMID 29751049)
- Butyric Acid inhibits the reaction [[Permethrin co-treated with Pyridostigmine Bromide co-treated with Corticosterone] results in increased protein localization to plasma membrane raft], in Liver (PMID 29751049)
- Butyric Acid inhibits the reaction [[[Permethrin co-treated with Pyridostigmine Bromide co-treated with Corticosterone] results in increased protein localization to plasma membrane raft] which affects the localization of TLR4 protein], in Intestine, Small (PMID 29751049)
- Butyric Acid inhibits the reaction [[[Permethrin co-treated with Pyridostigmine Bromide co-treated with Corticosterone] results in increased protein localization to plasma membrane raft] which affects the localization of TLR4 protein], in Liver (PMID 29751049)
- [Permethrin co-treated with Pyridostigmine Bromide co-treated with Corticosterone] results in increased protein localization to plasma membrane raft, in Intestine, Small (PMID 29751049)
- [Permethrin co-treated with Pyridostigmine Bromide co-treated with Corticosterone] results in increased protein localization to plasma membrane raft, in Liver (PMID 29751049)
- [[Permethrin co-treated with Pyridostigmine Bromide co-treated with Corticosterone] results in increased protein localization to plasma membrane raft] which affects the localization of TLR4 protein, in Intestine, Small (PMID 29751049)
- [[Permethrin co-treated with Pyridostigmine Bromide co-treated with Corticosterone] results in increased protein localization to plasma membrane raft] which affects the localization of TLR4 protein, in Liver (PMID 29751049)
- [Pyridostigmine Bromide co-treated with Permethrin] affects reactive oxygen species metabolic process, in Frontal Lobe (PMID 32832901)
- [[Pyridostigmine Bromide co-treated with Permethrin] affects reactive oxygen species metabolic process] which results in increased abundance of 3-nitrotyrosine, in Frontal Lobe (PMID 32832901)
- Pyridostigmine Bromide affects response to chemical, in Body Regions (PMID 34147486)
- [Pyridostigmine Bromide affects response to chemical] which results in decreased susceptibility to Paraoxon, in Body Regions (PMID 34147486)
- [Ibuprofen binds to Pyridostigmine Bromide analog] which results in decreased response to toxic substance, in Ear, Skin (PMID 21319177)
- [[Ibuprofen binds to Pyridostigmine Bromide analog] which results in decreased response to toxic substance] which results in decreased susceptibility to 2-chloroethyl ethyl sulfide, in Ear, Skin (PMID 21319177)
- [[Ibuprofen binds to Pyridostigmine Bromide analog] which results in decreased response to toxic substance] which results in decreased susceptibility to Tetradecanoylphorbol Acetate, in Ear, Skin (PMID 21319177)
- [Pyridostigmine Bromide co-treated with Permethrin] affects tricarboxylic acid cycle, in Brain (PMID 27984134)
- [[Pyridostigmine Bromide co-treated with Permethrin] affects tricarboxylic acid cycle] which results in decreased abundance of Citric Acid, in Brain (PMID 27984134)
- [[Pyridostigmine Bromide co-treated with Permethrin] affects tricarboxylic acid cycle] which results in decreased abundance of fumaric acid, in Brain (PMID 27984134)
- [[Pyridostigmine Bromide co-treated with Permethrin] affects tricarboxylic acid cycle] which results in decreased abundance of isocitric acid, in Brain (PMID 27984134)
- [[Pyridostigmine Bromide co-treated with Permethrin] affects tricarboxylic acid cycle] which results in decreased abundance of malic acid, in Brain (PMID 27984134)
- [[Pyridostigmine Bromide co-treated with Permethrin] affects tricarboxylic acid cycle] which results in decreased abundance of Succinic Acid, in Brain (PMID 27984134)
- Butyric Acid inhibits the reaction [[Permethrin co-treated with Pyridostigmine Bromide co-treated with Corticosterone] results in decreased triglyceride homeostasis], in Serum (PMID 29751049)
- Butyric Acid inhibits the reaction [[[Permethrin co-treated with Pyridostigmine Bromide co-treated with Corticosterone] results in decreased triglyceride homeostasis] which results in increased abundance of Triglycerides], in Serum (PMID 29751049)
- [Permethrin co-treated with Pyridostigmine Bromide co-treated with Corticosterone] results in decreased triglyceride homeostasis, in Serum (PMID 29751049)
- [[Permethrin co-treated with Pyridostigmine Bromide co-treated with Corticosterone] results in decreased triglyceride homeostasis] which results in increased abundance of Triglycerides, in Serum (PMID 29751049)
